MNXR180380: Phosphofructosekinase

Reaction: beta-D-fructose 6-phosphate + ATP = ADP + Fructose-1,6-Phosphate
Not balanced or not checked.
Compounds:
- beta-D-fructose 6-phosphate (MNXM1107898; chebi:57634), C6H11O9P, charge -2, SMILES O=P([O-])([O-])OC[C@H]1O[C@](O)(CO)[C@@H](O)[C@@H]1O
- ATP (MNXM3; chebi:30616), C10H12N5O13P3, charge -4, SMILES NC1=NC=NC2=C1N=CN2[C@@H]1O[C@H](COP(=O)([O-])OP(=O)([O-])OP(=O)([O-])[O-])[C@@H](O)[C@H]1O
- ADP (MNXM40333; chebi:456216), C10H12N5O10P2, charge -3, SMILES NC1=NC=NC2=C1N=CN2[C@@H]1O[C@H](COP(=O)([O-])OP(=O)([O-])[O-])[C@@H](O)[C@H]1O
- Fructose-1,6-Phosphate (MNXM512145; seedM:cpd29990)
EC numbers: 2.7.1.11 (6-phosphofructokinase)

The same reaction in each source database:
- ModelSEED rxn33839 (Phosphofructosekinase; JM_Cre_7): ATP + beta-D-Fructose 6-phosphate = ADP + Fructose-1,6-Phosphate
